Transcription factor: NR4A1 (nuclear receptor subfamily 4 group A member 1)
Species: Homo sapiens
Database: HTRIdb
Content: experimentally verified transcription factor binding to human genes, grouped by technique and paper

Chromatin Immunoprecipitation, PMID 19584258 (1):
CDKN1A
